aeruginosin B (cpd22676) in ModelSEED biochemistry

formula C14H10N3O5S, charge -1, mass 333.0; SMILES Cn1c2cc(=[NH2+])ccc-2nc2c(C(=O)[O-])cc(S(=O)(=O)[O-])cc21; InChIKey MAAJOYIJLQLODY-UHFFFAOYSA-M

MetaCyc CPD-10422

Formed in:
- H2O [inside] + ATP [inside] + aeruginosin B [outside] => ADP [inside] + Phosphate [inside] + H+ [inside] + aeruginosin B [inside] (rxn18631, EC 3.6.3.23)